MNXR154791: Transport of AspGluPro, Extracellular

Reaction: PMF [side 1] + Aspartyl-Glutamyl-Proline [side 1] = PMF [side 2] + Aspartyl-Glutamyl-Proline [side 2]
Mass and charge balanced. Transport between compartments.

The same reaction in each source database:
- BiGG ASPGLUPROt (Transport of AspGluPro, Extracellular): H+ [cytosol] + Aspartyl-Glutamyl-Proline [cytosol] = H+ [extracellular] + Aspartyl-Glutamyl-Proline [extracellular]
- VMH ASPGLUPROt: h [extracellular] + Aspartyl-Glutamyl-Proline [extracellular] => h [cytosol] + Aspartyl-Glutamyl-Proline [cytosol]
